Nitrofurantoin
Ameiurus nebulosus, Comparative Toxicogenomics Database, MeSH D009582

Interactions in context:
- NQO1 protein affects the reduction of Nitrofurantoin (PMID 9310146)
- NQO1 protein results in decreased susceptibility to Nitrofurantoin (PMID 9310146)
